Relations of Homo sapiens LINC00836 in Comparative Toxicogenomics Database, through Pathway Commons

LINC00836 is affected by benzo[a]pyrene [PMID 30157460]; benzo[e]pyrene [PMID 30157460]; ethanol [PMID 28986285]; methapyrilene [PMID 30157460].